Organism: Granulibacter bethesdensis (strain ATCC BAA-1260 / CGDNIH1)

Member: Elongation factor P, gene efp (GbCGDNIH1_1085), UniProt Q0BT69
  Location: Cytoplasm
  Function: Involved in peptide bond synthesis. Stimulates efficient translation and peptide-bond synthesis on native or reconstituted 70S ribosomes in vitro. Probably functions indirectly by altering the affinity of the ribosome for aminoacyl-tRNA, thus increasing their reactivity as acceptors for peptidyl transferase.
  Evidence for the pathway: by sequence model

Pathway: polypeptide chain elongation (protein biosynthesis) in Granulibacter bethesdensis (strain ATCC BAA-1260 / CGDNIH1).
